# MET (MET proto-oncogene, receptor tyrosine kinase)

Organism: Homo sapiens
Source: iPTMnet

Substrates (phosphorylation sites) (5):
- GAB1 (GRB2 associated binding protein 1): Y285 (HPRD); Y307 (HPRD); Y373 (HPRD); Y406 (HPRD); Y447 (HPRD); Y472 (HPRD); Y589 (HPRD); Y627 (HPRD); Y659 (HPRD); Y619 (HPRD); Y657 (HPRD); Y689 (HPRD); Y285 (neXtProt); Y307 (neXtProt); Y373 (neXtProt); Y406 (neXtProt); Y447 (neXtProt); Y472 (neXtProt); Y589 (neXtProt); Y627 (neXtProt); Y659 (neXtProt); Y285 (SIGNOR); Y589 (SIGNOR); Y627 (SIGNOR); Y659 (SIGNOR); PMID 10734310, 16497976, 10978177, 17389395, 17016520, 19901323, 20068231, 18669648
- MET (MET proto-oncogene, receptor tyrosine kinase): S988 (HPRD); S990 (HPRD); T977 (HPRD); Y1234 (neXtProt); Y1235 (neXtProt); Y1349 (neXtProt); Y1356 (neXtProt); Y1234 (SIGNOR); Y1235 (SIGNOR); Y1234 (UniProt); Y1235 (UniProt); Y1349 (UniProt); Y1356 (UniProt); PMID 17192257, 18452278, 18669648, 18691976, 20068231, 7961992, 7687741, 8302603, 12475979, 15735664
- PTK2 (protein tyrosine kinase 2): Y194 (neXtProt); Y397 (neXtProt); Y407 (neXtProt); Y576 (neXtProt); Y577 (neXtProt); Y5 (neXtProt); Y861 (neXtProt); Y925 (neXtProt); Y194 (SIGNOR); Y397 (SIGNOR); Y407 (SIGNOR); Y576 (SIGNOR); Y577 (SIGNOR); Y861 (SIGNOR); Y925 (SIGNOR); PMID 20802513, 16782899
- SHC1 (SHC adaptor protein 1): Y427 (neXtProt); PMID 7731718
- SPSB1 (splA/ryanodine receptor domain and SOCS box containing 1): Y31 (UniProt); PMID 15713673
